Pathway figure: Branched-Chain Amino Acids Catabolism Pathway Regulation Plays a Critical Role in the Improvement of Leukopenia Induced by Cyclophosphamide in 4T1 Tumor-Bearing Mice Treated With Lvjiaobuxue Granule
Paper: Branched-Chain Amino Acids Catabolism Pathway Regulation Plays a Critical Role in the Improvement of Leukopenia Induced by Cyclophosphamide in 4T1 Tumor-Bearing Mice Treated With Lvjiaobuxue Granule. Jun-sheng Tian, et al. Front Pharmacol. 2021;12:657047. PMC8573099, F6
Candidate Homo sapiens genes, from OCR of the figure and alias matching: GANAB, SETD5, GAA, MGAM, CHAT, IMPA2, GLA, PLD2, LGALS13, ACHE, GANC, MIOX, HK3, GALM, SI, LCT, GCK, AASDHPPT, CHKA, HK2, CHKB, ASPA, CLC, CSAD, GAD2, CPA3, CAD, SLC27A2, CPA6, TTL, AGA, ASNS, ACOT2, HADHB, TPO, MPO, VARS2, BAAT, LPO, SDS, BCAT2, HADH, ACAA2, PC, EHHADH, FARS2, SHE, FARSA, EPX, LDHD, PAH, GPT, FARSB, GPT2, DLD, CTH, TH, HACL2, DDC, AGXT, DAO, MPST, LDHB, LDHC, ME3, PKLR, LDHA, DLAT

Caption: The metabolic networks involved in enzymes, genes and related-compound were established based on the differential metabolites. Light-blue, blue and pink nodes represent differential metabolites, enzymes/genes and related-compound.
